Glycan: (Glc)5
KEGG glycan G07074

## Properties
* Mass: 828.7
* Composition: (Glc)5

## Cross-references
* CCSD
* GlyTouCan: G04879ZB
* JCGGDB: JCGG-STR012931
